Thiotepa
Mus musculus, Comparative Toxicogenomics Database, MeSH D013852

Interactions in context:
- DCN protein inhibits the reaction [TGFB1 protein results in decreased susceptibility to [Cyclophosphamide co-treated with Cisplatin co-treated with Melphalan co-treated with Thiotepa]] (PMID 9509296)
- TGFB1 protein results in decreased susceptibility to [Cyclophosphamide co-treated with Cisplatin co-treated with Melphalan co-treated with Thiotepa] (PMID 9509296)
